Enzyme class EC 1.14.20.-: Oxidoreductases > Acting on paired donors, with incorporation or reduction of molecular oxygen. The oxygen incorporated need not be derived from O2 > With 2-oxoglutarate as one donor, and the other dehydrogenated

Members:

- EC 1.14.20.1: deacetoxycephalosporin-C synthase. penicillin N + 2-oxoglutarate + O2 = deacetoxycephalosporin C + succinate + CO2 + H2O
- EC 1.14.20.2: Transferred entry: 1.14.11.59 (2,4-dihydroxy-1,4-benzoxazin-3-one-glucoside dioxygenase)
- EC 1.14.20.3: (5R)-carbapenem-3-carboxylate synthase. (3S,5S)-carbapenam-3-caboxylate + 2-oxoglutarate + O2 = (5R)-carbapen-2-em-3-carboxylate + succinate + CO2 + H2O
- EC 1.14.20.4: anthocyanidin synthase. a (2R,3S,4S)-leucoanthocyanidin + 2-oxoglutarate + O2 = a 4-H-anthocyanidin with a 3-hydroxy group + succinate + CO2 + 2 H2O
- EC 1.14.20.5: flavone synthase I. a flavanone + 2-oxoglutarate + O2 = a flavone + succinate + CO2 + H2O
- EC 1.14.20.6: flavonol synthase. a (2R,3R)-dihydroflavonol + 2-oxoglutarate + O2 = a flavonol + succinate + CO2 + H2O
- EC 1.14.20.7: 2-oxoglutarate/L-arginine monooxygenase/decarboxylase (succinate-forming). L-arginine + 2-oxoglutarate + O2 = guanidine + L-glutamate 5-semialdehyde + succinate + CO2
- EC 1.14.20.8: (-)-deoxypodophyllotoxin synthase. (-)-yatein + 2-oxoglutarate + O2 = (-)-deoxypodophyllotoxin + succinate + CO2 + H2O
- EC 1.14.20.9: tyrosine isonitrile desaturase. (2S)-3-(4-hydroxyphenyl)-2-isocyanopropanoate + 2-oxoglutarate + O2 = (2E)-3-(4-hydroxyphenyl)-2-isocyanoprop-2-enoate + succinate + CO2 + H2O
- EC 1.14.20.10: tyrosine isonitrile desaturase/decarboxylase. (2S)-3-(4-hydroxyphenyl)-2-isocyanopropanoate + 2-oxoglutarate + O2 + H(+) = 4-[(E)-2-isocyanoethenyl]phenol + succinate + 2 CO2 + H2O
- EC 1.14.20.11: 3-[(Z)-2-isocyanoethenyl]-1H-indole synthase. (2S)-3-(1H-indol-3-yl)-2-isocyanopropanoate + 2-oxoglutarate + O2 + H(+) = 3-[(Z)-2-isocyanoethenyl]-1H-indole + succinate + 2 CO2 + H2O
- EC 1.14.20.12: 3-[(E)-2-isocyanoethenyl]-1H-indole synthase. (2S)-3-(1H-indol-3-yl)-2-isocyanopropanoate + 2-oxoglutarate + O2 + H(+) = 3-[(E)-2-isocyanovinyl]indole + succinate + 2 CO2 + H2O
- EC 1.14.20.13: 6beta-hydroxyhyoscyamine epoxidase. (6S)-6-hydroxyhyoscyamine + 2-oxoglutarate + O2 = scopolamine + succinate + CO2 + H2O + H(+)
- EC 1.14.20.14: hapalindole-type alkaloid chlorinase. (1) hapalindole U + chloride + 2-oxoglutarate + O2 + H(+) = hapalindole G + succinate + CO2 + H2O. (2) 12-epi-fischerindole U + chloride + 2-oxoglutarate + O2 + H(+) = 12-epi-fischerindole G + succinate + CO2 + H2O
- EC 1.14.20.15: L-threonyl-[L-threonyl-carrier protein] 4-chlorinase. L-threonyl-[peptidyl-carrier protein] + chloride + 2-oxoglutarate + O2 + H(+) = 4-chloro-L-threonyl-[peptidyl-carrier protein] + succinate + CO2 + H2O
- EC 1.14.20.16: 4alpha,5beta-5,20-epoxytax-11-ene-4,9-diol 9-dehydrogenase. 4alpha,5beta-5,20-epoxytax-11-ene-4,9-diol + 2-oxoglutarate + O2 = 4alpha-hydroxy-5beta-5,20-epoxytax-11-en-9-one + succinate + CO2 + H2O
